A drug

## Properties
Formula: C17H17F2N5O3S
Exact mass: 409.1020
Mol weight: 409.41

## Efficacy
Dementia therapeutic agent, beta-Secretase inhibitor

## Targets
BACE

## Pathways of the targets
Alzheimer disease (hsa05010)

The drug described above: Verubecestat (JAN/USAN/INN)
KEGG drug D10739

## Classification
Target-based classification of drugs > Peptidases and inhibitors > Aspartic peptidases > Pepsin family > BACE

## Comment
Treatment of Alzheimer's disease

## Cross-references
CAS: 1286770-55-5
PubChem: 254741700
PDB-CCD: 66F[PDBj]
